Candidate Homo sapiens genes, from OCR of the figure and alias matching: NDUFAB1, CGA, LHB

Caption: Lipid A biosynthesis pathway. In Pseudomonas aeruginosa LpxA catalyzes the first step in the lipid A biosynthetic pathway (Raetz pathway) by mediating the reversible transfer of R-3-hydroxydecanoate from the acyl carrier protein (ACP) onto the 3-OH position of UDP-GlcNAc forming an ester bond. LpxD catalyzes the third step in the Raetz pathway, the reversible transfer of a R-3-hydroxydodecanoate from ACP onto the 2-NH2 of the UDP-3-O-(3-hydroxydecanoyl) glucosamine through the formation of an amide bond.
Paper: Discovery of dual-activity small-molecule ligands of Pseudomonas aeruginosa LpxA and LpxD using SPR and X-ray crystallography. Kyle G. Kroeck, et al. Sci Rep. 2019;9:15450. PMC6820557, F1
Pathway figure: Lipid A biosynthesis pathway
